MNXR146221: raffinose galactohydrolase

Reaction: sucrose + D-galactose = raffinose + H2O
Mass and charge balanced.
Compounds:
- sucrose (MNXM1104180; chebi:17992), C12H22O11, charge 0, SMILES OC[C@H]1O[C@@](CO)(O[C@H]2O[C@H](CO)[C@@H](O)[C@H](O)[C@H]2O)[C@@H](O)[C@@H]1O
- D-galactose (MNXM1108176; chebi:4139), C6H12O6, charge 0, SMILES OC[C@H]1OC(O)[C@H](O)[C@@H](O)[C@H]1O
- raffinose (MNXM1108339; chebi:16634), C18H32O16, charge 0, SMILES OC[C@H]1O[C@H](OC[C@H]2O[C@H](O[C@]3(CO)O[C@H](CO)[C@@H](O)[C@@H]3O)[C@H](O)[C@@H](O)[C@@H]2O)[C@H](O)[C@@H](O)[C@H]1O
- H2O (WATER; mnx:WATER), H2O, charge 0, SMILES [H]O[H]
EC numbers: 3.2.1.22 (alpha-galactosidase)

The same reaction in each source database:
- KEGG R01103 (raffinose galactohydrolase): Raffinose + H2O <=> D-Galactose + Sucrose
- KEGG R06070: Raffinose + H2O <=> D-Galactose + Sucrose
- Rhea 70275: raffinose + H2O = sucrose + D-galactose
- SABIO-RK 1364: H2O + Raffinose = Sucrose + D-Galactose
- ModelSEED rxn00818 (Raffinose galactohydrolase; Alpha-galactosidase; R01103): H2O + Melitose = Sucrose + Galactose
- ModelSEED rxn34781 (Raffinose galactohydrolase; Alpha-galactosidase; R_RGH): H2O + Melitose = Sucrose + Galactose
